Kluyveromyces_marxianus-GEM: Toluene degradation
Organism: Kluyveromyces marxianus
1 reaction and 2 genes.

- (hydroxymethylphenyl)succinyl-CoA + NAD <-> benzoylsuccinyl-CoA + H+ + NADH in the cytoplasm. (3S)-3-Hydroxyacyl-CoA:NAD+ oxidoreductase (EC 1.1.1.35), encoded by FOX2 or KLMA_30357.

Genes: FOX2, KLMA_30357